Reaction: 1,2-Diacyl-sn-glycerol(20:5(5Z,8Z,11Z,14Z,17Z)/20:5(5Z,8Z,11Z,14Z,17Z)) (MNXM1091561) + Phosphatidylcholine(18:0/18:2(9Z,12Z)) (MNXM1093752) = 1-18:0-2-lysophosphatidylcholine (MNXM1091651) + Triacylglycerol (20:5(5Z,8Z,11Z,14Z,17Z)/20:5(5Z,8Z,11Z,14Z,17Z)/18:2(9Z,12Z)) (MNXM1094229)
Not balanced or not checked.
Compounds:
- 1,2-Diacyl-sn-glycerol(20:5(5Z,8Z,11Z,14Z,17Z)/20:5(5Z,8Z,11Z,14Z,17Z)) (MNXM1091561; biggM:12dgr205n3)
- Phosphatidylcholine(18:0/18:2(9Z,12Z)) (MNXM1093752; biggM:pc180182n6)
- 1-18:0-2-lysophosphatidylcholine (MNXM1091651; biggM:1agpc180)
- Triacylglycerol (20:5(5Z,8Z,11Z,14Z,17Z)/20:5(5Z,8Z,11Z,14Z,17Z)/18:2(9Z,12Z)) (MNXM1094229; biggM:tag205n3205n3182n6)

The same reaction in each source database:
- BiGG: 1-18:0-2-lysophosphatidylcholine + Triacylglycerol (20:5(5Z,8Z,11Z,14Z,17Z)/20:5(5Z,8Z,11Z,14Z,17Z)/18:2(9Z,12Z)) = 1,2-Diacyl-sn-glycerol(20:5(5Z,8Z,11Z,14Z,17Z)/20:5(5Z,8Z,11Z,14Z,17Z)) + Phosphatidylcholine(18:0/18:2(9Z,12Z))

Names: Phospholipid: diacylglycerol acyltransferase (20:5(5Z,8Z,11Z,14Z,17Z)/20:5(5Z,8Z,11Z,14Z,17Z)/18:2(9Z,12Z))

Source identifiers: BiGG PLDAGAT_EPA_EPA_LNA_PC_4_c
MetaNetX MNXR161151
